One subsystem of Ankrah2021 - Genome scale metabolic model of Drosophila gut microbe Lactobacillus plantarum (BioModels MODEL2002040006), a genome-scale metabolic model of Lactiplantibacillus plantarum: 1 reaction and 1 gene.

reaction | equation | compartment | EC | gene rule | PMID
PZS | GTP -> Precursor Z in molybdenum cofactor biosynthesis + Diphosphate | cytoplasm | - | no_DmCS_equivalent | -

Subsystem: Vitamin B9 (folate) metabolism